MNXR172899: trans-aconitate 3-methyltransferase

Reaction: Isopropylfumarate + (S)-S-adenosyl-L-methionine = S-adenosyl-L-homocysteine + Unknown
Not balanced or not checked.
Compounds:
- Isopropylfumarate (MNXM1100225; sabiorkM:31177)
- (S)-S-adenosyl-L-methionine (MNXM1363766; chebi:142094), C15H23N6O5S, charge 1, SMILES C[S@@+](CC[C@H]([NH3+])C(=O)[O-])C[C@H]1O[C@@H](N2C=NC3=C2N=CN=C3N)[C@H](O)[C@@H]1O
- S-adenosyl-L-homocysteine (MNXM1102167; chebi:57856), C14H20N6O5S, charge 0, SMILES NC1=NC=NC2=C1N=CN2[C@@H]1O[C@H](CSCC[C@H]([NH3+])C(=O)[O-])[C@@H](O)[C@H]1O
- Unknown (MNXM1104963; sabiorkM:7)
EC numbers: 2.1.1.145 (trans-aconitate 3-methyltransferase)

The same reaction in each source database:
- SABIO-RK 15126: S-Adenosyl-L-methionine + Isopropylfumarate = Unknown + S-Adenosyl-L-homocysteine
